Ligand: rifamycin SV
Type: synthetic organic, approved drug

Targets:
- OATP1A2 [SLCO1A2] (inhibitor, inhibition, non-selective; pKi 5.0; human; PMID 12085361)
- OATP1B1 [SLCO1B1] (inhibitor, inhibition, non-selective; pKi 5.7; human; PMID 12085361)
- OATP1B3 [SLCO1B3] (inhibitor, inhibition, non-selective; human)
- OATP2B1 [SLCO2B1] (inhibitor, inhibition, non-selective; human)